One subsystem of Human-GEM, a genome-scale metabolic model of Homo sapiens: 17 reactions and 20 genes.

reaction | equation | compartment | EC | gene rule | PMID
(S)-3-hydroxybutanoyl-CoA hydro-lyase | crotonyl-CoA + H2O -> (S)-3-hydroxybutyryl-CoA | mitochondria | 4.2.1.17 | ECHS1 | 1735445, 8012501, 8188243, 13295248
(S)-3-Hydroxybutanoyl-CoA:NAD+ oxidoreductase | (S)-3-hydroxybutyryl-CoA + NAD+ -> acetoacetyl-CoA + H+ + NADH | mitochondria | 1.1.1.35, 1.1.1.211 | HADH or HSD17B10 | 10231530, 10329704, 1651711, 1735445, 6773478, 7150615, 8188243, 8687463, 9553139
acetyl-CoA:acetyl-CoA C-acetyltransferase | acetoacetyl-CoA + CoA <-> 2 acetyl-CoA | mitochondria | 2.3.1.9 | ACAT1 | 10064897, 10806397, 1121274, 11330060, 15733928, 1679347, 16927236, 17236799, 1735445, 1979337, 3194209, 6131897, 6378901, 7911016, 8241273, 3709573
2-amino-3-carboxymuconate semialdehyde to quinolinate conversion | 2-amino-3-carboxymuconate semialdehyde -> H+ + H2O + quinolinate | cytosol | - | - | -
dopa decarboxylase (3-hydroxy-L-kynurenine) | 3-hydroxy-L-kynurenine + H+ -> 3-hydroxykynurenamine + CO2 | cytosol | 4.1.1.28 | DDC | -
3-Hydroxykynurenamine:oxygen oxidoreductase(deaminating)(flavin-containing) | 3-hydroxykynurenamine + O2 -> 4,8-dihydroxyquinoline + H+ + H2O2 + NH3 | cytosol | 1.4.3.4 | MAOB or MAOA | -
Indole-3-acetaldehyde:NAD+ oxidoreductase | H2O + indole-3-acetaldehyde + NAD+ -> 2 H+ + indoleacetate + NADH | mitochondria | 1.2.1.4, 1.2.1.5 | ALDH2 or ALDH1B1 or ALDH7A1 | -
unspecific monooxygenase (melatonin) | H+ + melatonin + NADPH + O2 -> 6-hydroxymelatonin + H2O + NADP+ | cytosol | 1.14.14.1 | CYP1B1 or CYP1A1 or CYP1A2 or CYP2C19 | -
tryptase (melatonin) | H2O + melatonin <-> 6-hydroxymelatonin + 2 H+ | cytosol | 3.4.21.59 | - | 12044950
Kynurenine-Oxoglutarate Transaminase | AKG + kynurenine -> 4-hydroxy-2-quinolinecarboxylic acid + glutamate + H2O | mitochondria | 2.6.1.7 | AADAT or KYAT3 | 10756023
Alcohol Dehydrogenase | 5-hydroxytryptophol + NADP+ <-> 5-hydroxyindoleacetaldehyde + H+ + NADPH | mitochondria | 1.1.1.1 | ADHFE1 | 10336614
5-Hydroxyindoleacetaldehyde:NAD+ Oxidoreductase, Mitochondrial | 5-hydroxyindoleacetaldehyde + H2O + NAD+ -> 5-hydroxyindoleacetate + 2 H+ + NADH | mitochondria | 1.2.1.3 | ALDH2 or ALDH1B1 | 11306106
Kynurenine-Oxoglutarate Transaminase | 3-hydroxy-L-kynurenine + AKG -> glutamate + H2O + xanthurenate | mitochondria | 2.6.1.7 | AADAT | 10559215, 8908429
glutathione transferase (melatonin) | 4 H+ + 3 melatonin + 4 O2- -> 3 formyl-N-acetyl-5-methoxykynurenamine + 2 H2O | cytosol | 2.5.1.18 | - | 12044950
Glutathione Transferase | 3-hydroxykynurenine-O-beta-D-glucoside + GSH <-> glutathionyl-3-hydroxykynurenine glucoside + H2O | mitochondria | 2.5.1.18 | MGST1 or GSTZ1 or GSTK1 | 10409626
peptidyl-dipeptidase A (melatonin) | H2O + melatonin <-> H+ + melatonin radical | cytosol | 3.4.15.1 | - | 12044950
melatonin radical to cyclic-3-hydroxymelatonin conversion | melatonin radical -> cyclic-3-hydroxymelatonin + H+ | cytosol | - | - | 12044950

Subsystem: Tryptophan metabolism